Organism: Arabidopsis thaliana
Source: PlantGSEA

Genes (93):
A/N-InvD, ABCD2, AT1G15180, AT1G16260, AT1G19715, AT1G22885, AT1G22890, AT1G51430, AT1G52100, AT1G68080, AT1G70430, AT1G72140, AT1G73920, AT1G75580, AT1G80380, AT2G15960, AT2G16005, AT2G20670, AT2G21210, AT2G24280, AT2G30600, AT2G33180, AT2G37030, AT2G44130, AT2G44230,
AT2G46220, AT3G02670, AT3G06840, AT3G07350, AT3G16670, AT3G21950, AT3G22150, AT3G43670, AT3G47295, AT3G49140, AT3G49160, AT3G50790, AT3G53470, AT3G59930, AT4G18340, AT4G19420, AT4G19830, AT4G27300, AT4G38690, AT5G10690, AT5G12050, AT5G14120, AT5G16240, AT5G18600, AT5G22270,
AT5G51890, AT5G53490, AT5G56100, ATERDJ2B, BCA6, BGAL2, BPC1, CYP708A2, CYP71B5, DCL4, DFD, DIN4, DR4, ECHID, ETP1, IAA34, IAA5, KCS19, KT1, LCL1, LTP, MEE51, MEE59, MET1, PGL1,
PKS4, PP2-A14, PR1, QQS, RAV2, SD1-13, SFP1, SPP2, SS3, STOMAGEN, TCH4, TCP14, TED6, TGG1, THA1, TPPF, UMAMIT13, UPM1

Gene list: LEIVAR_SSTF-C2_WT-R1-WT-RC-PIFQ-D/WT-D_UP
Induced SSTF Class 2 genes that are Induced in WT-R1, WT-Rc and/or pifq-D relative to WT-D.  (Dataset3 PubmedID:19920208)
Collection: Literature
